Curated chemical-gene interactions, Comparative Toxicogenomics Database
Organism: Homo sapiens

Interactions in context:
- [Ascorbic Acid co-treated with neohesperidin co-treated with the compound co-treated with Tocopherols co-treated with Hyaluronic Acid] inhibits the reaction [[Air Pollutants results in increased abundance of Vehicle Emissions] which results in increased expression of CXCL8 mRNA] (PMID 35150043)
- [Ascorbic Acid co-treated with neohesperidin co-treated with the compound co-treated with Tocopherols co-treated with Hyaluronic Acid] inhibits the reaction [[Air Pollutants results in increased abundance of Vehicle Emissions] which results in increased expression of IL1A mRNA] (PMID 35150043)
- [Ascorbic Acid co-treated with neohesperidin co-treated with the compound co-treated with Tocopherols co-treated with Hyaluronic Acid] inhibits the reaction [[Air Pollutants results in increased abundance of Vehicle Emissions] which results in increased expression of IL6 mRNA] (PMID 35150043)
- [Ascorbic Acid co-treated with neohesperidin co-treated with the compound co-treated with Tocopherols co-treated with Hyaluronic Acid] inhibits the reaction [[Air Pollutants results in increased abundance of Vehicle Emissions] which results in increased expression of TNF mRNA] (PMID 35150043)

Effects on cell and tissue processes:
- [Ascorbic Acid co-treated with neohesperidin co-treated with the compound co-treated with Tocopherols co-treated with Hyaluronic Acid] inhibits the reaction [[Air Pollutants results in increased abundance of Vehicle Emissions] which results in increased pigment accumulation in tissues], in Skin, Cells, Cultured (PMID 35150043)
- [Ascorbic Acid co-treated with neohesperidin co-treated with the compound co-treated with Tocopherols co-treated with Hyaluronic Acid] results in decreased pigment accumulation in tissues, in Skin (PMID 35150043)

Compound: pycnogenols (MeSH C024070)
